Reaction: 1,2-Diacyl-sn-glycerol(16:1(9Z)/16:0) + Phosphatidylethanolamine(18:0/16:0) = Triacylglycerol (16:1(9Z)/16:0/16:0) + 1-octadecanoyl-sn-glycero-3-phosphoethanolamine
Not balanced or not checked.
Compounds:
- 1,2-Diacyl-sn-glycerol(16:1(9Z)/16:0) (MNXM1091520; biggM:12dgr1619Z160)
- Phosphatidylethanolamine(18:0/16:0) (MNXM1093867; biggM:pe180160)
- Triacylglycerol (16:1(9Z)/16:0/16:0) (MNXM1094190; biggM:tag1619Z160160)
- 1-octadecanoyl-sn-glycero-3-phosphoethanolamine (MNXM722840; chebi:75036), C23H48NO7P, charge 0, SMILES CCCCCCCCCCCCCCCCCC(=O)OC[C@@H](O)COP(=O)([O-])OCC[NH3+]

The same reaction in each source database:
- BiGG: 1-Acyl-sn-glycero-3-phosphoethanolamine (n-C18:0) + Triacylglycerol (16:1(9Z)/16:0/16:0) = 1,2-Diacyl-sn-glycerol(16:1(9Z)/16:0) + Phosphatidylethanolamine(18:0/16:0)

Names: Phospholipid: diacylglycerol acyltransferase (16:1(9Z)/16:0/16:0)

Source identifiers: BiGG PLDAGAT_HDE_PALM_PALM_PE_12_c
MetaNetX MNXR161510
